# mTOR-RICTOR complex

Organism: Homo sapiens

## Subunits
Serine/threonine-protein kinase mTOR (MTOR, UniProt P42345), EC 2.7.11.1. Kinase subunit of both mTORC1 and mTORC2, which regulate cell growth and survival in response to nutrient and hormonal signals. mTORC1 is activated in response to growth factors or amino-acids. Amino-acid-signaling to mTORC1 is mediated by Rag GTPases, which cause amino-acid-induced relocalization of mTOR within the endomembrane system. Growth factor-stimulated mTORC1 activation involves AKT1-mediated phosphorylation of TSC1-TSC2, which leads to the activation of the RHEB GTPase that potently activates the protein kinase activity of mTORC1. Activated mTORC1 up-regulates protein synthesis by phosphorylating key regulators of mRNA translation and ribosome synthesis. mTORC1 phosphorylates EIF4EBP1 and releases it from inhibiting the elongation initiation factor 4E (eiF4E). mTORC1 phosphorylates and activates S6K1 at 'Thr-421', which then promotes protein synthesis by phosphorylating PDCD4 and targeting it for degradation. mTORC2 is also activated by growth factors, but seems to be nutrient- insensitive. mTORC2 seems to function upstream of Rho GTPases to regulate the actin cytoskeleton, probably by activating one or more Rho-type guanine nucleotide exchange factors. mTORC2 promotes the serum-induced formation of stress-fibers or F-actin. mTORC2 plays a critical role in AKT1 'Ser-473' phosphorylation, which may facilitate the phosphorylation of the activation loop of AKT1 on 'Thr-308' by PDK1 which is a prerequisite for full activation. mTORC2 regulates the phosphorylation of SGK1 at 'Ser-422'. mTORC2 also modulates the phosphorylation of PRKCA on 'Ser-657'
Target of rapamycin complex subunit LST8 (MLST8, UniProt Q9BVC4). Subunit of both mTORC1 and mTORC2, which regulates cell growth and survival in response to nutrient and hormonal signals. mTORC1 is activated in response to growth factors or amino acids. Growth factor-stimulated mTORC1 activation involves a AKT1-mediated phosphorylation of TSC1-TSC2, which leads to the activation of the RHEB GTPase that potently activates the protein kinase activity of mTORC1. Amino acid-signaling to mTORC1 requires its relocalization to the lysosomes mediated by the Ragulator complex and the Rag GTPases. Activated mTORC1 up-regulates protein synthesis by phosphorylating key regulators of mRNA translation and ribosome synthesis. mTORC1 phosphorylates EIF4EBP1 and releases it from inhibiting the elongation initiation factor 4E (eiF4E). mTORC1 phosphorylates and activates S6K1 at 'Thr-389', which then promotes protein synthesis by phosphorylating PDCD4 and targeting it for degradation. Within mTORC1, LST8 interacts directly with MTOR and enhances its kinase activity. In nutrient-poor conditions, stabilizes the MTOR-RPTOR interaction and favors RPTOR-mediated inhibition of MTOR activity. mTORC2 is also activated by growth factors, but seems to be nutrient-insensitive. mTORC2 seems to function upstream of Rho GTPases to regulate the actin cytoskeleton, probably by activating one or more Rho-type guanine nucleotide exchange factors. mTORC2 promotes the serum-induced formation of stress-fibers or F-actin. mTORC2 plays a critical role in AKT1 'Ser-473' phosphorylation, which may facilitate the phosphorylation of the activation loop of AKT1 on 'Thr-308' by PDK1 which is a prerequisite for full activation. mTORC2 regulates the phosphorylation of SGK1 at 'Ser-422'. mTORC2 also modulates the phosphorylation of PRKCA on 'Ser-657'.
Rapamycin-insensitive companion of mTOR (RICTOR, UniProt Q6R327). Subunit of mTORC2, which regulates cell growth and survival in response to hormonal signals. mTORC2 is activated by growth factors, but, in contrast to mTORC1, seems to be nutrient-insensitive. mTORC2 seems to function upstream of Rho GTPases to regulate the actin cytoskeleton, probably by activating one or more Rho-type guanine nucleotide exchange factors. mTORC2 promotes the serum-induced formation of stress-fibers or F-actin. mTORC2 plays a critical role in AKT1 'Ser-473' phosphorylation, which may facilitate the phosphorylation of the activation loop of AKT1 on 'Thr-308' by PDK1 which is a prerequisite for full activation. mTORC2 regulates the phosphorylation of SGK1 at 'Ser-422'. mTORC2 also modulates the phosphorylation of PRKCA on 'Ser-657'. Plays an essential role in embryonic growth and development.